fluor-edenite
Mus musculus, Comparative Toxicogenomics Database, MeSH C492470

Fluor-edenite results in increased expression of protein:
- Ptgs2 (PMID 17695086)

Effects on cell and tissue processes:
- fluor-edenite results in increased cell death, in Monocytes, Cell Line (PMID 15006637)
- fluor-edenite results in increased cellular response to DNA damage stimulus, in Monocytes, Cell Line (PMID 15006637)
- fluor-edenite results in increased reactive oxygen species biosynthetic process, in Monocytes, Cell Line (PMID 15006637)
